Schematic model showing AngII regulation of HSD3B1 in H295R cells
Angiotensin II Triggers Expression of the Adrenal Gland Zona Glomerulosa-Specific 3β-Hydroxysteroid Dehydrogenase Isoenzyme through De Novo Protein Synthesis of the Orphan Nuclear Receptors NGFIB and NURR1. Takumi Ota, et al. Mol Cell Biol. 2014 Oct;34(20):3880-3894. PMC4187706, F9

Schematic model showing AngII regulation of HSD3B1 in H295R cells. The AngII-AT1 receptor-NGFIB/NURR1 pathway leads to the upregulation of HSD3B1. CYP11B2 differs from HSD3B1 in relying on a CHX-independent pathway(s) from the AT1 receptor.

Candidate Homo sapiens genes, from OCR of the figure and alias matching: HSD3B1, HSD3B2, CYP11B2
